Reaction: (2E,6Z,9Z,12Z,15Z,18Z)-tetracosahexaenoyl-CoA (MNXM1103767) + H2O (WATER) = (S)-3-hydroxy-(6Z,9Z,12Z,15Z,18Z)-tetracosapentaenoyl-CoA (MNXM6525)
Mass and charge balanced.

The same reaction in each source database:
- MetaCyc: (3S,6Z,9Z,12Z,15Z,18Z)-3-hydroxytetracosapentaenoyl-CoA <=> (2E,6Z,9Z,12Z,15Z,18Z)-tetracosahexaenoyl-CoA + H2O
- Rhea: (2E,6Z,9Z,12Z,15Z,18Z)-tetracosahexaenoyl-CoA + H2O = (S)-3-hydroxy-(6Z,9Z,12Z,15Z,18Z)-tetracosapentaenoyl-CoA
- ModelSEED: (3S,6Z,9Z,12Z,15Z,18Z)-3-hydroxytetracosa-6,9,12,15,18-pentaenoyl-CoA = H2O + (2E,6Z,9Z,12Z,15Z,18Z)-Tetracosahexa-2,6,9,12,15,18-enoyl-CoA

Names: enoyl-CoA hydratase
EC numbers: 4.2.1.17 (enoyl-CoA hydratase)
Source identifiers: MetaCyc RXN-17114, Rhea 39139, ModelSEED rxn45649
MetaNetX MNXR120666
